# POLA1
Type: protein
Organism: Homo sapiens
Identifier: P09884
Protein name: DNA polymerase alpha catalytic subunit

Curated causal relations that act on it:
PARP1 (Poly [ADP-ribose] polymerase 1) up-regulates the activity of POLA1 by binding.
  Evidence (PMID 9518481; Homo sapiens, HeLa cell): We provide evidence that in proliferating cells: (i) PARP is physically associated with the catalytic subunit of the DNA polymerase α–primase tetramer, an association confirmed by confocal microscopy, demonstrating that both enzymes are co-localized at the nuclear periphery of HeLa cells. (iii) PARP-deficient cells derived from PARP knock-out mice exhibited reduced DNA polymerase activity,

RPA1 (Replication protein A 70 kDa DNA-binding subunit) up-regulates the activity of POLA1 by binding.
  Evidence (PMID 9214288; in vitro): In our studies, we have shown that T antigen, DNA polymerase R, and the activation domain of VP16 all interact with overlapping regions of the 70-kDa subunit of RPA.  In the latter, both the direct protein-protein interaction and ssDNA-binding activities of RPA were needed for RPA to modulate polymerase processivity. We also found that SV40 T antigen inhibited the ability of RPA to increase processivity of DNA polymerase alpha, suggesting that this activity of RPA may be important for elongation but not during the initiation of DNA replication.

MCM10 (Protein MCM10 homolog) stabilizes POLA1 by relocalization.
  Evidence (PMID 19608746; in vitro): Mcm10 is an essential eukaryotic protein required for the initiation and elongation phases of chromosomal replication. Specifically, Mcm10 is required for the association of several replication proteins, including DNA polymerase alpha (pol alpha), with chromatin.